a ganglioside GD1a + H2O = a ganglioside GM1 + N-acetylneuraminate
Rhea reaction RHEA:47832

Left side:
- a ganglioside GD1a [α-N-acetylneuraminosyl-(2→3)-β-D-galactosyl-(1→3)-N-acetyl-β-D-galactosaminyl-(1→4)-[α-N-acetylneuraminosyl-(2→3)]-β-D-galactosyl-(1→4)-β-D-glucosyl-(1↔1')-ceramide(2−)]: CHEBI:82637; formula C52H82N4O39R2, charge -2; SMILES *C(=O)N[C@@H](CO[C@@H]1O[C@H](CO)[C@@H](O[C@@H]2O[C@H](CO)[C@H](O[C@@H]3O[C@H](CO)[C@H](O)[C@H](O[C@@H]4O[C@H](CO)[C@H](O)[C@H](O[C@]5(C(=O)[O-])C[C@H](O)[C@@H](NC(C)=O)[C@H]([C@H](O)[C@H](O)CO)O5)[C@H]4O)[C@H]3NC(C)=O)[C@H](O[C@]3(C(=O)[O-])C[C@H](O)[C@@H](NC(C)=O)[C@H]([C@H](O)[C@H](O)CO)O3)[C@H]2O)[C@H](O)[C@H]1O)[C@@H](*)O
- H2O [water]: CHEBI:15377; formula H2O, charge 0; SMILES O
Right side:
- a ganglioside GM1 [α-N-acetylneuraminosyl-(2→3)-[β-D-galactosyl-(1→3)-N-acetyl-β-D-galactosaminyl-(1→4)]-β-D-galactosyl-(1→4)-β-D-glucosyl-(1↔1')-ceramide(1−)]: CHEBI:82639; formula C41H66N3O31R2, charge -1; SMILES *C(=O)N[C@@H](CO[C@@H]1O[C@H](CO)[C@@H](O[C@@H]2O[C@H](CO)[C@H](O[C@@H]3O[C@H](CO)[C@H](O)[C@H](O[C@@H]4O[C@H](CO)[C@H](O)[C@H](O)[C@H]4O)[C@H]3NC(C)=O)[C@H](O[C@]3(C(=O)[O-])C[C@H](O)[C@@H](NC(C)=O)[C@H]([C@H](O)[C@H](O)CO)O3)[C@H]2O)[C@H](O)[C@H]1O)[C@@H](*)O
- N-acetylneuraminate: CHEBI:35418; formula C11H18NO9, charge -1; SMILES CC(=O)N[C@H]1[C@H]([C@H](O)[C@H](O)CO)OC(O)(C(=O)[O-])C[C@@H]1O
Reaction SMILES (left to right): *C(=O)N[C@@H](CO[C@@H]1O[C@H](CO)[C@@H](O[C@@H]2O[C@H](CO)[C@H](O[C@@H]3O[C@H](CO)[C@H](O)[C@H](O[C@@H]4O[C@H](CO)[C@H](O)[C@H](O[C@]5(C(=O)[O-])C[C@H](O)[C@@H](NC(C)=O)[C@]([H])([C@H](O)[C@H](O)CO)O5)[C@H]4O)[C@H]3NC(C)=O)[C@H](O[C@]3(C(=O)[O-])C[C@H](O)[C@@H](NC(C)=O)[C@]([H])([C@H](O)[C@H](O)CO)O3)[C@H]2O)[C@H](O)[C@H]1O)[C@@H](*)O.[H]O[H]>>*C(=O)N[C@@H](CO[C@@H]1O[C@H](CO)[C@@H](O[C@@H]2O[C@H](CO)[C@H](O[C@@H]3O[C@H](CO)[C@H](O)[C@H](O[C@@H]4O[C@H](CO)[C@H](O)[C@H](O)[C@H]4O)[C@H]3NC(C)=O)[C@H](O[C@]3(C(=O)[O-])C[C@H](O)[C@@H](NC(C)=O)[C@]([H])([C@H](O)[C@H](O)CO)O3)[C@H]2O)[C@H](O)[C@H]1O)[C@@H](*)O.[H][C@@]1([C@H](O)[C@H](O)CO)OC(O)(C(=O)[O-])C[C@H](O)[C@H]1NC(C)=O
Status: approved, chemically balanced.
General form of 1 reaction(s):
- a ganglioside GD1a (d18:1(4E)) + H2O = a ganglioside GM1 (d18:1(4E)) + N-acetylneuraminate (RHEA:47856)

Enzymes curated in Swiss-Prot (9 proteins, 4 organisms):
- Bos taurus (Bovine): NEU3, Sialidase-3 (O97859; physiological direction left-to-right; experimental; PMID:9988745)
- Homo sapiens (Human): NEU4, Sialidase-4 (Q8WWR8; physiological direction left-to-right; experimental; PMID:15847605); NEU3, Sialidase-3 (Q9UQ49; physiological direction left-to-right; experimental; PMID:10405317, PMID:11298736, PMID:15847605, PMID:25922362); NEU2, Sialidase-2 (Q9Y3R4; physiological direction left-to-right; experimental; PMID:14613940)
- Mus musculus (Mouse): Neu4, Sialidase-4 (Q8BZL1; physiological direction left-to-right; by similarity); Neu2, Sialidase-2 (Q9JMH3; physiological direction left-to-right; experimental; PMID:10713120); Neu3, Sialidase-3 (Q9JMH7; physiological direction left-to-right; experimental; PMID:10713120)
- Rattus norvegicus (Rat): Neu2, Sialidase-2 (Q64627; physiological direction left-to-right; by similarity); Neu3, Sialidase-3 (Q99PW5; physiological direction left-to-right; by similarity)

Literature: PMID:10405317, PMID:11298736, PMID:14613940, PMID:15847605
